Enzyme: PEG3
Organism: Homo sapiens
Modification: phosphorylation
Protein name: Paternally-expressed gene 3 protein

Substrates and sites (the sources may list a subunit or partner of the modifying enzyme):
1. CDC25B: Ser169 [KEA, REACH, RLIMS-P, Sparser; PMID 15908796]; Ser353 [KEA; PMID 12400006, 15128871]